# RNF145
Organism: Homo sapiens
Identifier: Q96MT1
Protein name: RING finger protein 145

Regulation collected from pathway and interaction resources:
BIRC6+RPS27A complex activates RNF145 [SIGNOR; PMID 34199813]
BIRC6+UBA52 complex activates RNF145 [SIGNOR; PMID 34199813]
BIRC6+UBB complex activates RNF145 [SIGNOR; PMID 34199813]
BIRC6+UBC complex activates RNF145 [SIGNOR; PMID 34199813]
RPS27A+UBE2A complex activates RNF145 [SIGNOR; PMID 34199813]
RPS27A+UBE2B complex activates RNF145 [SIGNOR; PMID 34199813]
RPS27A+UBE2C complex activates RNF145 [SIGNOR; PMID 34199813]
RPS27A+UBE2D1 complex activates RNF145 [SIGNOR; PMID 34199813]
RPS27A+UBE2D2 complex activates RNF145 [SIGNOR; PMID 34199813]
RPS27A+UBE2D3 complex activates RNF145 [SIGNOR; PMID 34199813]
RPS27A+UBE2D4 complex activates RNF145 [SIGNOR; PMID 34199813]
RPS27A+UBE2E1 complex activates RNF145 [SIGNOR; PMID 34199813]
RPS27A+UBE2E2 complex activates RNF145 [SIGNOR; PMID 34199813]
RPS27A+UBE2E3 complex activates RNF145 [SIGNOR; PMID 34199813]
RPS27A+UBE2G1 complex activates RNF145 [SIGNOR; PMID 34199813]
RPS27A+UBE2G2 complex activates RNF145 [SIGNOR; PMID 34199813]
RPS27A+UBE2H complex activates RNF145 [SIGNOR; PMID 34199813]
RPS27A+UBE2I complex activates RNF145 [SIGNOR; PMID 34199813]
RPS27A+UBE2J1 complex activates RNF145 [SIGNOR; PMID 34199813]
RPS27A+UBE2J2 complex activates RNF145 [SIGNOR; PMID 34199813]
RPS27A+UBE2K complex activates RNF145 [SIGNOR; PMID 34199813]
RPS27A+UBE2L3 complex activates RNF145 [SIGNOR; PMID 34199813]
RPS27A+UBE2L5 complex activates RNF145 [SIGNOR; PMID 34199813]
RPS27A+UBE2L6 complex activates RNF145 [SIGNOR; PMID 34199813]
RPS27A+UBE2M complex activates RNF145 [SIGNOR; PMID 34199813]
RPS27A+UBE2N complex activates RNF145 [SIGNOR; PMID 34199813]
RPS27A+UBE2NL complex activates RNF145 [SIGNOR; PMID 34199813]
RPS27A+UBE2Q1 complex activates RNF145 [SIGNOR; PMID 34199813]
RPS27A+UBE2Q2 complex activates RNF145 [SIGNOR; PMID 34199813]
RPS27A+UBE2R2 complex activates RNF145 [SIGNOR; PMID 34199813]
RPS27A+UBE2S complex activates RNF145 [SIGNOR; PMID 34199813]
RPS27A+UBE2T complex activates RNF145 [SIGNOR; PMID 34199813]
RPS27A+UBE2U complex activates RNF145 [SIGNOR; PMID 34199813]
RPS27A+UBE2V1 complex activates RNF145 [SIGNOR; PMID 34199813]
RPS27A+UBE2V2 complex activates RNF145 [SIGNOR; PMID 34199813]
RPS27A+UBE2W complex activates RNF145 [SIGNOR; PMID 34199813]
RPS27A+UBE2Z complex activates RNF145 [SIGNOR; PMID 34199813]
UBA52+UBE2A complex activates RNF145 [SIGNOR; PMID 34199813]
UBA52+UBE2B complex activates RNF145 [SIGNOR; PMID 34199813]
UBA52+UBE2C complex activates RNF145 [SIGNOR; PMID 34199813]
UBA52+UBE2D1 complex activates RNF145 [SIGNOR; PMID 34199813]
UBA52+UBE2D2 complex activates RNF145 [SIGNOR; PMID 34199813]
UBA52+UBE2D3 complex activates RNF145 [SIGNOR; PMID 34199813]
UBA52+UBE2D4 complex activates RNF145 [SIGNOR; PMID 34199813]
UBA52+UBE2E1 complex activates RNF145 [SIGNOR; PMID 34199813]
UBA52+UBE2E2 complex activates RNF145 [SIGNOR; PMID 34199813]
UBA52+UBE2E3 complex activates RNF145 [SIGNOR; PMID 34199813]
UBA52+UBE2G1 complex activates RNF145 [SIGNOR; PMID 34199813]
UBA52+UBE2G2 complex activates RNF145 [SIGNOR; PMID 34199813]
UBA52+UBE2H complex activates RNF145 [SIGNOR; PMID 34199813]
UBA52+UBE2I complex activates RNF145 [SIGNOR; PMID 34199813]
UBA52+UBE2J1 complex activates RNF145 [SIGNOR; PMID 34199813]
UBA52+UBE2J2 complex activates RNF145 [SIGNOR; PMID 34199813]
UBA52+UBE2K complex activates RNF145 [SIGNOR; PMID 34199813]
UBA52+UBE2L3 complex activates RNF145 [SIGNOR; PMID 34199813]
UBA52+UBE2L5 complex activates RNF145 [SIGNOR; PMID 34199813]
UBA52+UBE2L6 complex activates RNF145 [SIGNOR; PMID 34199813]
UBA52+UBE2M complex activates RNF145 [SIGNOR; PMID 34199813]
UBA52+UBE2N complex activates RNF145 [SIGNOR; PMID 34199813]
UBA52+UBE2NL complex activates RNF145 [SIGNOR; PMID 34199813]
UBA52+UBE2Q1 complex activates RNF145 [SIGNOR; PMID 34199813]
UBA52+UBE2Q2 complex activates RNF145 [SIGNOR; PMID 34199813]
UBA52+UBE2R2 complex activates RNF145 [SIGNOR; PMID 34199813]
UBA52+UBE2S complex activates RNF145 [SIGNOR; PMID 34199813]
UBA52+UBE2T complex activates RNF145 [SIGNOR; PMID 34199813]
UBA52+UBE2U complex activates RNF145 [SIGNOR; PMID 34199813]
UBA52+UBE2V1 complex activates RNF145 [SIGNOR; PMID 34199813]
UBA52+UBE2V2 complex activates RNF145 [SIGNOR; PMID 34199813]
UBA52+UBE2W complex activates RNF145 [SIGNOR; PMID 34199813]
UBA52+UBE2Z complex activates RNF145 [SIGNOR; PMID 34199813]
UBB+UBE2A complex activates RNF145 [SIGNOR; PMID 34199813]
UBB+UBE2B complex activates RNF145 [SIGNOR; PMID 34199813]
UBB+UBE2C complex activates RNF145 [SIGNOR; PMID 34199813]
UBB+UBE2D1 complex activates RNF145 [SIGNOR; PMID 34199813]
UBB+UBE2D2 complex activates RNF145 [SIGNOR; PMID 34199813]
UBB+UBE2D3 complex activates RNF145 [SIGNOR; PMID 34199813]
UBB+UBE2D4 complex activates RNF145 [SIGNOR; PMID 34199813]
UBB+UBE2E1 complex activates RNF145 [SIGNOR; PMID 34199813]
UBB+UBE2E2 complex activates RNF145 [SIGNOR; PMID 34199813]
UBB+UBE2E3 complex activates RNF145 [SIGNOR; PMID 34199813]
UBB+UBE2G1 complex activates RNF145 [SIGNOR; PMID 34199813]
UBB+UBE2G2 complex activates RNF145 [SIGNOR; PMID 34199813]
UBB+UBE2H complex activates RNF145 [SIGNOR; PMID 34199813]
UBB+UBE2I complex activates RNF145 [SIGNOR; PMID 34199813]
UBB+UBE2J1 complex activates RNF145 [SIGNOR; PMID 34199813]
UBB+UBE2J2 complex activates RNF145 [SIGNOR; PMID 34199813]
UBB+UBE2K complex activates RNF145 [SIGNOR; PMID 34199813]
UBB+UBE2L3 complex activates RNF145 [SIGNOR; PMID 34199813]
UBB+UBE2L5 complex activates RNF145 [SIGNOR; PMID 34199813]
UBB+UBE2L6 complex activates RNF145 [SIGNOR; PMID 34199813]
UBB+UBE2M complex activates RNF145 [SIGNOR; PMID 34199813]
UBB+UBE2N complex activates RNF145 [SIGNOR; PMID 34199813]
UBB+UBE2NL complex activates RNF145 [SIGNOR; PMID 34199813]
UBB+UBE2Q1 complex activates RNF145 [SIGNOR; PMID 34199813]
UBB+UBE2Q2 complex activates RNF145 [SIGNOR; PMID 34199813]
UBB+UBE2R2 complex activates RNF145 [SIGNOR; PMID 34199813]
UBB+UBE2S complex activates RNF145 [SIGNOR; PMID 34199813]
UBB+UBE2T complex activates RNF145 [SIGNOR; PMID 34199813]
UBB+UBE2U complex activates RNF145 [SIGNOR; PMID 34199813]
UBB+UBE2V1 complex activates RNF145 [SIGNOR; PMID 34199813]
UBB+UBE2V2 complex activates RNF145 [SIGNOR; PMID 34199813]
UBB+UBE2W complex activates RNF145 [SIGNOR; PMID 34199813]
UBB+UBE2Z complex activates RNF145 [SIGNOR; PMID 34199813]
UBC+UBE2A complex activates RNF145 [SIGNOR; PMID 34199813]
UBC+UBE2B complex activates RNF145 [SIGNOR; PMID 34199813]
UBC+UBE2C complex activates RNF145 [SIGNOR; PMID 34199813]
UBC+UBE2D1 complex activates RNF145 [SIGNOR; PMID 34199813]
UBC+UBE2D2 complex activates RNF145 [SIGNOR; PMID 34199813]
UBC+UBE2D3 complex activates RNF145 [SIGNOR; PMID 34199813]
UBC+UBE2D4 complex activates RNF145 [SIGNOR; PMID 34199813]
UBC+UBE2E1 complex activates RNF145 [SIGNOR; PMID 34199813]
UBC+UBE2E2 complex activates RNF145 [SIGNOR; PMID 34199813]
UBC+UBE2E3 complex activates RNF145 [SIGNOR; PMID 34199813]
UBC+UBE2G1 complex activates RNF145 [SIGNOR; PMID 34199813]
UBC+UBE2G2 complex activates RNF145 [SIGNOR; PMID 34199813]
UBC+UBE2H complex activates RNF145 [SIGNOR; PMID 34199813]
UBC+UBE2I complex activates RNF145 [SIGNOR; PMID 34199813]
UBC+UBE2J1 complex activates RNF145 [SIGNOR; PMID 34199813]
UBC+UBE2J2 complex activates RNF145 [SIGNOR; PMID 34199813]
UBC+UBE2K complex activates RNF145 [SIGNOR; PMID 34199813]
UBC+UBE2L3 complex activates RNF145 [SIGNOR; PMID 34199813]
UBC+UBE2L5 complex activates RNF145 [SIGNOR; PMID 34199813]
UBC+UBE2L6 complex activates RNF145 [SIGNOR; PMID 34199813]
UBC+UBE2M complex activates RNF145 [SIGNOR; PMID 34199813]
UBC+UBE2N complex activates RNF145 [SIGNOR; PMID 34199813]
UBC+UBE2NL complex activates RNF145 [SIGNOR; PMID 34199813]
UBC+UBE2Q1 complex activates RNF145 [SIGNOR; PMID 34199813]
UBC+UBE2Q2 complex activates RNF145 [SIGNOR; PMID 34199813]
UBC+UBE2R2 complex activates RNF145 [SIGNOR; PMID 34199813]
UBC+UBE2S complex activates RNF145 [SIGNOR; PMID 34199813]
UBC+UBE2T complex activates RNF145 [SIGNOR; PMID 34199813]
UBC+UBE2U complex activates RNF145 [SIGNOR; PMID 34199813]
UBC+UBE2V1 complex activates RNF145 [SIGNOR; PMID 34199813]
UBC+UBE2V2 complex activates RNF145 [SIGNOR; PMID 34199813]
UBC+UBE2W complex activates RNF145 [SIGNOR; PMID 34199813]
UBC+UBE2Z complex activates RNF145 [SIGNOR; PMID 34199813]
AR (Androgen receptor) regulates transcription of RNF145 [HTRIdb; PMID 20610535]
FOXP3 (Forkhead box protein P3) regulates transcription of RNF145 [HTRIdb; PMID 20554955]

Intercellular roles and location: intracellular, transmembrane